Pdgfrb (MGI:MGI:97531)
Organism: Mus musculus
Type: Gene Ontology causal activity model

Annotated activities:
- Pdgfrb has kinase activity [mutant phenotype: PMID 12808090]
- Pdgfrb acts causally upstream of or within in utero embryonic development [mutant phenotype: PMID 17143286]
- Pdgfrb acts causally upstream of or within excretion [mutant phenotype: PMID 17143286]
- Pdgfrb acts causally upstream of or within signal transduction [direct assay: PMID 11940581]
- Pdgfrb acts causally upstream of or within ruffle assembly [direct assay: PMID 26437238]
- Pdgfrb acts causally upstream of or within tissue homeostasis [mutant phenotype: PMID 17143286]
- Pdgfrb acts causally upstream of or within response to ceramide [mutant phenotype: PMID 23651497]
- Pdgfrb acts causally upstream of or within platelet-derived growth factor receptor signaling pathway [blocking polyclonal antibody: PMID 26437238]
- Pdgfrb acts causally upstream of or within smooth muscle tissue development [mutant phenotype: PMID 17143286]
- Pdgfrb acts causally upstream of or within regulation of peptidyl-tyrosine phosphorylation [mutant phenotype: PMID 11940581]
- Pdgfrb acts causally upstream of or within adrenal gland development [genetic interaction: PMID 19056881]
- Pdgfrb acts causally upstream of or within cellular response to hydrogen peroxide [mutant phenotype: PMID 23651497]
- Pdgfrb acts causally upstream of or within skeletal system morphogenesis [mutant phenotype: PMID 17143286]
- Pdgfrb acts causally upstream of or within kidney development [mutant phenotype: PMID 17143286]
- Pdgfrb has platelet-derived growth factor receptor activity [direct assay: PMID 26437238]
Other statements:
- Pdgfrb (located in cell surface) [direct assay: PMID 24029230]
- Pdgfrb (located in cytoplasm) [direct assay: PMID 24029230]
- Pdgfrb (located in ruffle) [direct assay: PMID 26437238]